Text mining of the figure suggests these Homo sapiens genes: EPO, HJV, TFR2, HFE, STAT3, CEBPA, EPOR, TMPRSS6

Caption: Three major pathways are critical for regulating basal and stimuli-induced hepcidin expression. Binding of iron containing Tf to Tfr1 causes a dissociation of Tfr1-High FE (HFE) complex and an interaction of HFE with Tfr2. Increased stabilization of Tfr2 increases BMP6 mediated phosphorylation of SMAD1/5/ 8 and recruitment of SMAD 1/5/8 and SMAD4 to the hepcidin proximal promoter. BMP/SMAD signaling is the major pathway by which hepcidin expression is coordinated to meet systemic iron requirements. Activation of hepcidin by inflammation is thought to act independently of the BMP/SMAD pathway. The best-studied mechanism is via the pro-inflammatory mediator IL-6. Binding of IL-6 to its receptor IL-6 receptor (IL-6R) initiates activation of the JAK-STAT3 pathway. STAT3 binds directly to the proximal promoter to increase hepcidin expression. Hypoxia and erythropoiesis are inhibitors of hepcidin expression and these are the least understood pathways by which hepcidin expression is regulated. Hypoxia and erythropoiesis have been shown to inhibit hepcidin expression via direct binding of HIF to the proximal promoter, an EPO-EPO receptor (EPOR) mediated decrease in C/EBPα expression, and through increase in an unknown erythroid derived factor which signals through an undefined pathway.
Paper: Iron homeostasis in the liver. Erik R Anderson, et al. Compr Physiol. ;3(1):315-330. PMC3936199, F3
Pathway figure: Iron homeostasis in the liver
